Transferred to 7.6.2.6
EC 3.6.3.37
Class: Hydrolases > Acting on acid anhydrides > Acting on acid anhydrides to catalyse transmembrane movement of substances

Comment
* Transferred entry: guanine-transporting ATPase. Now EC 7.6.2.6, guanine-transporting ATPase

History
* EC 3.6.3.37 created 2000, deleted 2018
